Automatic matches of the figure's words to Homo sapiens gene names (unchecked): PLCD1, PRKCB, PLCG1, PRKCE, FOXM1, PLCZ1, PRKCD, PRKD3, PRKCZ, PLCB2, PLCG2, PLCD4, PLCE1, PRKCI, PLCB3, SERPINA4, PRKCQ, PLCB1, PLCD3, PLCB4, PRKCH, PRKCA, PRKCG

Caption: The PLCβ – G protein signaling pathway showing how the binding of an extracellular to a transmembrane GPCR will activate a G protein heterotrimer whose G α or G βγ subunits can bind to and activate PLC β. Activated PLC β will hydrolyze PI(4,5)P2 releasing Ins(1,4,5)P3 into the cytosol where it diffuses to the endoplasmic reticulum (ER) causing the release of calcium ions into the cytosol. The lipid portion from PIP(4,5)P2 hydrolysis, diacylglyercol, activates protein kinase C (PKC).
Paper: The Effect of Membrane Domains on the G protein – Phospholipase Cβ Signaling Pathway. Urszula Golebiewska, et al. Crit Rev Biochem Mol Biol. ;45(2):97-105. PMC2857923, F5
Pathway figure: PLCB – G protein signaling pathway showing how the binding of an extracellular to a transmembrane GPCR will activate a G protein heterotrimer whose G A or G BG subunits can bind to and activate PLC B
